ywmD
Bacillus subtilis 168, DBTBS 4.1

Genes
Genes Synonyms Direction Genome position Function COG ID
ywmD
- 3774655..3775329 COG2304R

Operon evidence: Genome analysis
Reference: Presecan E, et al. (1997), Genbank Z81356

Promoters

No Data

Terminator

Terminator sequence Absolute position Position from stop codon Free energy [kcal/mol] Downstream of
GATCAGGCGCTCCCCCAGGCGCCTTTTTTATTGGTTTA
     >>>>>>      <<<<<<
3774622..3774639
16..33
-12.2
ywmD
